# STUM
Organism: Homo sapiens
Identifier: Q69YW2
Protein name: Protein stum homolog

Regulation collected from pathway and interaction resources:
1. FOXP3 (Forkhead box protein P3) regulates transcription of STUM [HTRIdb; PMID 20554955]

Intercellular roles and location: transmembrane